Shigella IcsB to ITGA/B-FAK-CDC42 signaling pathway
KEGG network element N01076, Homo sapiens
Type: Pathogen

Definition
IcsB -| CDC42

Steps
Step 1: IcsB (icsB) inhibits CDC42.

Perturbants
- K13790 (IcsB)  icsB; virulence protein IcsB

Genes
- CDC42; cell division cycle 42 (GeneID 998)

Network maps
- Shigella (nt06182)

Pathways
- Shigellosis (hsa05131)

Diseases
- Shigellosis (H00299)

References
- Liu W et al. N(epsilon)-fatty acylation of multiple membrane-associated proteins by Shigella IcsB effector to modulate host function. Nat Microbiol 3:996-1009 (2018) PMID:30061757
